EC 1.5.3.21: 4-methylaminobutanoate oxidase (methylamine-forming)

Reaction catalysed:
- 4-(methylamino)butanoate + O2 + H2O = succinate semialdehyde + methylamine + H2O2
Comments:
- The enzyme participates in the nicotine degradation pathway of the soil bacterium Arthrobacter nicotinovorans.
- Has a very weak EC 1.4.3.4 activity with 4-aminobutanoate.
Class: Oxidoreductases (EC 1.-.-.-) > Acting on the CH-NH group of donors (EC 1.5.-.-) > With oxygen as acceptor (EC 1.5.3.-)
Rhea reactions: 4-(methylamino)butanoate + O2 + H2O = succinate semialdehyde + methylamine + H2O2 (RHEA:33915)
Cofactors recorded on its proteins: FAD (1)
Pathways recorded on its proteins:
- Alkaloid degradation; nicotine degradation (1)

Swiss-Prot proteins (1 in 1 organisms):
- Paenarthrobacter nicotinovorans (Arthrobacter nicotinovorans): mao (Q8GAJ0)
